OR13H1 (Homo sapiens): relations recorded in Comparative Toxicogenomics Database
Gene-to-gene relations here were derived automatically, often by joining two papers through a shared chemical. They need not mean that one gene acts on the other.

OR13H1 is affected by CGP 52608 [PMID 28238834]; sunitinib [PMID 31533062]; valproic acid [PMID 29154799].
OR13H1 is in a complex with RORA.